# atoB, acetyl-CoA acetyltransferase (Escherichia coli K-12)

Lipid-related gene in the LIPID MAPS Proteome Database (LMP007728). Gene ID 946727. UniProt P76461.

Synonyms: ECK2217; JW2218
Catalytic Activity: 2 acetyl-CoA = CoA + acetoacetyl-CoA. {ECO:0000255 PROSITE-ProRule:PRU10020}.
Pathway: Metabolic intermediate biosynthesis; (R)-mevalonate biosynthesis; (R)-mevalonate from acetyl-CoA: step 1/3.
Similarity: Belongs to the thiolase family. {ECO:0000305}.
Subcellular Location: Cytoplasm {ECO:0000305}.
KEGG pathways: Benzoate degradation; Biosynthesis of secondary metabolites; Butanoate metabolism; Carbon metabolism; Fatty acid degradation; Fatty acid metabolism; Glyoxylate and dicarboxylate metabolism; Lysine degradation; Metabolic pathways; Microbial metabolism in diverse environments; Propanoate metabolism; Pyruvate metabolism; Terpenoid backbone biosynthesis; Tryptophan metabolism; Two-component system; Valine, leucine and isoleucine degradation
BioCyc pathways: acetoacetate degradation (to acetyl CoA); photosynthetic 3-hydroxybutyrate biosynthesis; pyruvate fermentation to butanol II; pyruvate fermentation to hexanol; (R)- and (S)-3-hydroxybutyrate biosynthesis; superpathway of lysine degradation
GO function: acetyl-CoA C-acetyltransferase activity (IEA)
GO process: fatty acid metabolic process (IEA)
GO component: cytoplasm (IEA)
Domains: Thiolase; Thiolase, C-terminal; Thiolase, N-terminal; Thiolase, active site; Thiolase, acyl-enzyme intermediate active site; Thiolase, conserved site; Thiolase-like; Thiolase-like, subgroup